3-sulfanylpentan-1-ol-[Cys] conjugate (cpd35163) in ModelSEED biochemistry

formula C8H17NO3S, charge 0, mass 207.287; SMILES CCC(CCO)SC[C@H]([NH3+])C(=O)[O-]; InChIKey DAWUNVINPBLNRY-MLWJPKLSSA-N

Synonyms: 3-sulfanylpentan-1-ol-L-cysteine; S-(5-hydroxypentan-3-yl)-L-cysteine; S-(5-hydroxypentan-3-yl)-L-cysteine zwitterion

MetaCyc CPD-21120; ChEBI 156143

Formed in:
- H2O + 3-sulfanylpentan-1-ol-[CysGly] conjugate <=> Glycine + 3-sulfanylpentan-1-ol-[Cys] conjugate (rxn41862)
Consumed in:
- 3-sulfanylpentan-1-ol-[Cys] conjugate <=> Dehydroalanine + 3-sulfanylpentan-1-ol (rxn43492)
- H2O + 3-sulfanylpentan-1-ol-[Cys] conjugate <=> NH3 + Pyruvate + 3-sulfanylpentan-1-ol (rxn47807)